Reaction: an ester of aromatic amino acids (MNXM16157) = 2 Aromatic-Amino-Acids (MNXM491600)
Not balanced or not checked.
Compounds:
- an ester of aromatic amino acids (MNXM16157; metacycM:Aromatic-amino-acid-esters)
- Aromatic-Amino-Acids (MNXM491600; seedM:cpd22393), C2H4NO2*, charge 0, SMILES [*]C([NH3+])C(=O)[O-]

The same reaction in each source database:
- ModelSEED: Aromatic-amino-acid-esters = 2 Aromatic-Amino-Acids

Names: caldolysin; RXN-8708.c; aqualysin 1
EC numbers: 3.4.21.111 (aqualysin 1)
Source identifiers: ModelSEED rxn25093
MetaNetX MNXR177289
